Glucose 1,6-bisphosphate synthase (gene PGM2L1, UniProt Q6PCE3, HMDBP09189, locus 11q13.4); also called PMMLP, Phosphoglucomutase-2-like 1

Organism: Homo sapiens
Type: enzyme
EC: 2.7.1.106
General function: Involved in intramolecular transferase activity, phosphotransferases
Specific function: Glucose 1,6-bisphosphate synthase using 1,3-bisphosphoglycerate as a phosphate donor and a series of 1-phosphate sugars as acceptors, including glucose 1-phosphate, mannose 1-phosphate, ribose 1-phosphate and deoxyribose 1-phosphate. 5 or 6-phosphosugars are bad substrates, with the exception of glucose 6-phosphate. Also synthesizes ribose 1,5-bisphosphate. Has only low phosphopentomutase and phosphoglucomutase activities.
Domains: PGM_PMM_I (PF02878), PGM_PMM_II (PF02879), PGM_PMM_III (PF02880), PGM_PMM_IV (PF00408)

Reactions:
reaction R01660 (experimental data)

Pathways:
Glycogen synthetase deficiency (SMP00552); Glycogenosis, Type III. Cori disease, Debrancher glycogenosis (SMP00553); Glycogenosis, Type IV. Amylopectinosis, Anderson disease (SMP00554); Glycogenosis, Type VI. Hers disease (SMP00555); Mucopolysaccharidosis VI. Sly syndrome (SMP00556); Starch and Sucrose Metabolism (SMP00058); Starch and sucrose metabolism (map00500); Sucrase-isomaltase deficiency (SMP00557)

Associated metabolites:
alpha-D-Glucose 1,6-bisphosphate; Loperamide; Glucose 1-phosphate; Glyceric acid 1,3-biphosphate; 3-Phosphoglyceric acid

Gene Ontology:
Biological process: glucose metabolic process; carbohydrate catabolic process
Cellular component: cytosol
Function: catalytic activity; intramolecular transferase activity, phosphotransferases; intramolecular transferase activity; isomerase activity
Molecular function: glucose-1,6-bisphosphate synthase activity; phosphoglucomutase activity
Process: metabolic process; primary metabolic process; carbohydrate metabolic process

References:
PMID 14702039, PMID 15489334, PMID 18669648, PMID 17081983, PMID 18187866, PMID 19413330, PMID 18220336, PMID 17804405, PMID 18927083